MFS transporter, ACS family, solute carrier family 17 (sodium-dependent inorganic phosphate cotransporter), member 6/7/8
KEGG ortholog K12302
Symbol: SLC17A6_7_8

Pathways
  Neuroactive ligand signaling (map04082)
  Synaptic vesicle cycle (map04721)
  Retrograde endocannabinoid signaling (map04723)
  Glutamatergic synapse (map04724)
  Nicotine addiction (map05033)

Diseases
  Deafness, autosomal dominant (H00604)

Functional classification
  KEGG Orthology (KO) > Brite Hierarchies > Protein families: signaling and cellular processes > Transporters
  Transporters > Solute carrier family (SLC) > SLC17: Vesicular glutamate transporter
  Transporters > Major facilitator superfamily (MFS) > Organic acid transporters > Anion:cation symporter (ACS) family

Genes in model organisms
  Homo sapiens (human): SLC17A8, SLC17A7, SLC17A6
  Mus musculus (house mouse): Slc17a6, Slc17a8, Slc17a7
  Drosophila melanogaster (fruit fly): VGlut
  Caenorhabditis elegans (nematode): vglu-2, vglu-3, eat-4
  Rattus norvegicus (rat): Slc17a7, Slc17a8, Slc17a6
  Danio rerio (zebrafish): slc17a6b, slc17a7b, slc17a6a, slc17a8, slc17a7a

Cross-references
  TC: 2.A.1.14

References
  Takamori S et al. Molecular cloning and functional characterization of human vesicular glutamate transporter 3. EMBO Rep 3:798-803 (2002) doi:10.1093/embo-reports/kvf159
  Aihara Y et al. Molecular cloning of a novel brain-type Na(+)-dependent inorganic phosphate cotransporter. J Neurochem 74:2622-5 (2000) doi:10.1046/j.1471-4159.2000.0742622.x
  Takamori S. VGLUTs: 'exciting' times for glutamatergic research? Neurosci Res 55:343-51 (2006) doi:10.1016/j.neures.2006.04.016
  Santos MS et al. Synaptic vesicle protein trafficking at the glutamate synapse. Neuroscience 158:189-203 (2009) doi:10.1016/j.neuroscience.2008.03.029
